Phospholipid metabolism

Organism: Homo sapiens
Source: Reactome R-HSA-1483257; GO: phospholipid metabolic process (GO:0006644)

Phospholipids contain a polar head group and two long-chain fatty acyl moieties, one of which is generally unsaturated. The head group is a glycerol or serine phosphate attached to a polar group such as choline. These molecules are a major constituent of cellular membranes, where their diverse structures and asymmetric distributions play major roles in determining membrane properties (Dowhan 1997). The four major classes of phospholipids in human plasma membranes are phosphatidylethanolamine, phosphatidylserine, phosphatidylcholine, and sphingomyelin. The first three are derivatives of glycerol while sphingomyelin is a derivative of serine.
Here, pathways for the metabolism of glycerophospholipids, phosphphatidylinositol (PI), and sphingolipids are annotated.
PMID: 9242906

Parent pathway: Metabolism of lipids
Sub-pathways:
- PI Metabolism
- Glycerophospholipid biosynthesis

Genes (sub-pathways included) (212): ABHD3, ABHD4, ACHE, ACP6, AGK, AGPAT1, AGPAT2, AGPAT3, AGPAT4, AGPAT5, ALPI, ARF1, ARF3, AWAT2, BCHE, BMX, CDIPT, CDS1, CDS2, CEPT1, CHAT, CHKA, CHKB, CHPT1, CPNE1, CPNE3, CPNE6, CPNE7, CRLS1, CSNK2A1, CSNK2A2, CSNK2B, DDHD1, DDHD2, DGAT1, DGAT2, DGAT2L6, ENPP6, ETNK1, ETNK2, ETNPPL, FIG4, GDE1, GDPD1, GDPD3, GDPD5, GNPAT, GPAM, GPAT2, GPAT3, GPAT4, GPCPD1, GPD1, GPD1L, GPD2, HADHA, HADHB, INPP4A, INPP4B, INPP5D, INPP5E, INPP5F, INPP5J, INPP5K, INPPL1, LCLAT1, LIPH, LIPI, LPCAT1, LPCAT2, LPCAT3, LPCAT4, LPGAT1, LPIN1, LPIN2, LPIN3, MBOAT1, MBOAT2, MBOAT7, MFSD2A, MGLL, MIGA1, MIGA2, MTM1, MTMR1, MTMR10, MTMR12, MTMR14, MTMR2, MTMR3, MTMR4, MTMR6, MTMR7, MTMR8, MTMR9, OCRL, OSBPL10, OSBPL5, OSBPL8, PCTP, PCYT1A, PCYT1B, PCYT2, PEMT, PGP, PGS1, PHOSPHO1, PI4K2A, PI4K2B, PI4KA, PI4KB, PIK3C2A, PIK3C2B, PIK3C2G, PIK3C3, PIK3CA, PIK3CB, PIK3CD, PIK3CG, PIK3R1, PIK3R2, PIK3R3, PIK3R4, PIK3R5, PIK3R6, PIKFYVE, PIP4K2A, PIP4K2B, PIP4K2C, PIP4P1, PIP5K1A, PIP5K1B, PIP5K1C, PISD, PITPNB, PITPNM1, PITPNM2, PITPNM3, PLA1A, PLA2G10, PLA2G12A, PLA2G15, PLA2G1B, PLA2G2A, PLA2G2D, PLA2G2E, PLA2G2F, PLA2G3, PLA2G4A, PLA2G4B, PLA2G4C, PLA2G4D, PLA2G4E, PLA2G4F, PLA2G5, PLA2G6, PLA2R1, PLAAT1, PLAAT2, PLAAT3, PLAAT4, PLAAT5, PLB1, PLBD1, PLD1, PLD2, PLD3, PLD4, PLD6, PLEKHA1, PLEKHA2, PLEKHA3, PLEKHA4, PLEKHA5, PLEKHA6, PLEKHA8, PNPLA2, PNPLA3, PNPLA6, PNPLA7, PNPLA8, PTDSS1, PTDSS2, PTEN, PTPMT1, PTPN13, RAB14, RAB4A, RAB5A, RUFY1, SACM1L, SBF1, SBF2, SELENOI, SLC44A1, SLC44A2, SLC44A3, SLC44A4, SLC44A5, STARD10, STARD7, SYNJ1, SYNJ2, TAFAZZIN, TIPE1, TIPE2, TIPE3, TMEM86B, TNFAIP8, TPTE, TPTE2, VAC14